Reaction: 1-(11Z)-octadecenoyl,2-hexadecanoyl-sn-glycerol 3-phosphate (MNXM145696) + acyl carrier protein = palmitoyl-[acyl-carrier protein] (MNXM728536) + 1-(11E-octadecenoyl)-sn-glycero-3-phosphate (MNXM732145)
Not balanced or not checked.
Compounds:
- 1-(11Z)-octadecenoyl,2-hexadecanoyl-sn-glycerol 3-phosphate (MNXM145696; biggM:pa18111Z160)
- acyl carrier protein (named as in the source reaction)
- palmitoyl-[acyl-carrier protein] (MNXM728536; chebi:5697), C16H31OS*, charge 0, SMILES [*]SC(=O)CCCCCCCCCCCCCCC
- 1-(11E-octadecenoyl)-sn-glycero-3-phosphate (MNXM732145; slm:000020617), C21H39O7P, charge -2, SMILES CCCCCC/C=C/CCCCCCCCCC(=O)OC[C@@H](O)COP(=O)([O-])[O-]

The same reaction in each source database:
- BiGG: Acyl carrier protein + 1-(11Z)-octadecenoyl,2-hexadecanoyl-sn-glycerol 3-phosphate = 1-octadec-11-enoyl-sn-glycerol 3-phosphate + Palmitoyl-ACP (n-C16:0ACP)

Names: 1-octadec-11-enoyl-sn-glycerol 3-phosphate O-acyltransferase (n-C16:0) (ACP substrate)

Source identifiers: BiGG AGPAT18111Z160h
MetaNetX MNXR95568
